Type: phenotype
Organism: Homo sapiens

Curated causal relations that act on it:
- DNM1 (Dynamin-1) up-regulates [this phenotype] (indirect).
  Evidence (PMID 10823955; Homo sapiens, neuron): The GTPase dynamin I is required for synaptic vesicle (SV) endocytosis. Our observation that dynamin binds to the SV protein synaptophysin in a Ca2+-dependent fashion suggested the possibility that a dynamin/synaptophysin complex functions in SV recycling.
- SYP (Synaptophysin) up-regulates [this phenotype] (indirect).
  Evidence (PMID 33769286; Homo sapiens, neuron): This study reveals that Syp has a single physiological role in SV recycling, the accurate trafficking, and retrieval of SybII.

Regulated entity: Synaptic_vesicle_recycling
Identifier: SIGNOR-PH161